Increased cortisol leads to Reduced levels of BDNF
Key event relationship 3846, AOP-Wiki
Upstream event: Increased cortisol
Downstream event: Reduced levels of BDNF

Part of:
- Binding of Alpha 1-Adrenergics to Agonists Leading to Depression (AOP 604)